Candidate Homo sapiens genes, from OCR of the figure and alias matching: DEGS1, ACER3, SMPD1, SMPD4, S1PR1, S1PR4, SPHK1

Caption: Downregulated sphingolipid metabolism in idiopathic pulmonary fibrosis (IPF) lungs. (A) Data for metabolic intermediates in the normal lung (NL) are shown in green boxes and data for IPF are represented in purple. Quantities are in arbitrary units specific to the internal standards for each quantified metabolite and normalised to protein concentration (n=8 for each box). Samples of patients with IPF exhibited lower levels of sphinganine, sphingosine and sphingomyelin. (B) The classical sphingolipid is shown. (C) Analysis of gene expression for key enzymes of the sphingolipids metabolism; data for control lung are shown in open blue boxes and data for IPF lung are represented in open green boxes (y-axis label of metabolic changes is shown as counts×106). The genes encoding sphingosine 1-phosphate (S1P) metabolic pathway showed downregulated sphingomyelinase (SMPD1 and SMPD4) as well as downregulated delta(4)-desaturase, sphingolipid 1 (DEGS1), suggesting a reduced ceramide production, and downregulated ACER3 (alkaline ceramidase 3) indicates reduced sphingosine and S1P production. Genes encoding DEGS1 (p=1.25e−10), ACER3 (p=2.08e−7), SMPD1 (p=2e−6) and SMPD4 (p=6.67e−14) were significantly changed in IPF lungs compared with normal (y-axis label for gene expression encoding enzymes is shown as fold changes of relative RNA levels of enzymes).
Paper: Metabolic heterogeneity of idiopathic pulmonary fibrosis: a metabolomic study. Yidan D Zhao, et al. BMJ Open Respir Res. 2017;4(1):e000183. PMC5531310, F1
Pathway figure: Downregulated sphingolipid metabolism in idiopathic pulmonary fibrosis (IPF) lungs
